MNXR202609: reaction in the MetaNetX namespace

Reaction: adenosine 3',5'-bisphosphate + 3beta-sulfo-5-cholenate + H(+) = 3'-phosphoadenylyl sulfate + 3beta-hydroxy-5-cholenate
Mass and charge balanced.

The same reaction in each source database:
- Rhea 77199: 3beta-hydroxy-5-cholenate + 3'-phosphoadenylyl sulfate = 3beta-sulfo-5-cholenate + adenosine 3',5'-bisphosphate + H(+)
